Antibiotic biosynthesis in Streptomyces davaonensis (strain DSM 101723 / JCM 4913 / KCC S-0913 / 768)

Class: Antibiotic biosynthesis

Member: 8-amino-8-demethylriboflavin N,N-dimethyltransferase, gene rosA, UniProt K4RFM2, EC 2.1.1.343
  8-amino-8-demethylriboflavin + 2 S-adenosyl-L-methionine = roseoflavin + 2 S-adenosyl-L-homocysteine + 2 H(+) [RHEA:51944] PMID:21911488, PMID:26913589
  Evidence for the pathway: experimental (PMID:21911488)
Member: 8-demethyl-8-aminoriboflavin-5'-phosphate synthase, gene rosB, UniProt K4REZ6, EC 2.6.1.114
  FMN + L-glutamate + 3 A + O2 + H2O = 8-amino-8-demethylriboflavin 5'-phosphate + 2-oxoglutarate + 3 AH2 + CO2 + H(+) [RHEA:54992] PMID:27062037, PMID:27981706, PMID:27331868
  Evidence for the pathway: experimental (PMID:27062037)
